MNXR199485: cysteine desulfurase

Reaction: L-alanine (MNXM1105732) + a [TusA sulfur-carrier protein]-S-sulfanyl-L-cysteine (MNXM147964) = a [TusA]-L-cysteine (MNXM147415) + L-cysteine (MNXM738068)
Mass and charge balanced.
EC numbers: 2.8.1.7 (cysteine desulfurase)

The same reaction in each source database:
- MetaCyc RXN-22700: L-cysteine + a [TusA]-L-cysteine => L-alanine + a [TusA sulfur-carrier protein]-S-sulfanyl-L-cysteine
